Pathway: gluconeogenesis
Organism: Coxiella burnetii (strain CbuG_Q212) (Coxiella burnetii (strain Q212))

Class: Carbohydrate biosynthesis

Member: Phosphoenolpyruvate carboxykinase (ATP), gene pckA (CbuG_2094), UniProt B6J3V5, EC 4.1.1.49
  oxaloacetate + ATP = phosphoenolpyruvate + ADP + CO2 [RHEA:18617]
  Cofactors: Mn(2+)
  Location: Cytoplasm
  Function: Involved in the gluconeogenesis. Catalyzes the conversion of oxaloacetate (OAA) to phosphoenolpyruvate (PEP) through direct phosphoryl transfer between the nucleoside triphosphate and OAA.
  Evidence for the pathway: by sequence model
Member: Glucose-6-phosphate isomerase, gene pgi (CbuG_1153), UniProt B6J0K9, EC 5.3.1.9
  alpha-D-glucose 6-phosphate = beta-D-fructose 6-phosphate [RHEA:11816]
  Location: Cytoplasm
  Evidence for the pathway: by sequence model
